Curated chemical-gene interactions, Comparative Toxicogenomics Database
Organism: Mus musculus

The compound analog results in decreased activity of protein:
- Hdac6 (PMID 16439135)

Compound: chlamydocin (MeSH C006963)
